A biochemical reaction

Equation:
3-Hydroxyindolin-2-one + [Reduced NADPH---hemoprotein reductase] + Oxygen <=> HBOA + [Oxidized NADPH---hemoprotein reductase] + H2O

Compounds:
- H2O (C00001, H2O)
- Oxygen (C00007, O2)
- [Reduced NADPH---hemoprotein reductase] (C03024)
- [Oxidized NADPH---hemoprotein reductase] (C03161)
- 3-Hydroxyindolin-2-one (C11130, C8H7NO2)
- HBOA (C15769, C8H7NO3)

Substrate-product pairs:
- 3-Hydroxyindolin-2-one / HBOA (RC02044)

Pathways:
- Benzoxazinoid biosynthesis (map00402)
- Biosynthesis of various plant secondary metabolites (map00999)
- Metabolic pathways (map01100)
- Biosynthesis of secondary metabolites (map01110)

Modules:
- Benzoxazinoid biosynthesis, indoleglycerol phosphate => DIMBOA-glucoside (M00952)

This reaction is 3-hydroxyindolin-2-one,[reduced NADPH---hemoprotein reductase]:oxygen oxidoreductase (2-hydroxy-2H-1,4-benzoxazin-3(4H)-one-forming).
KEGG reaction R07422

Enzymes:
- 3-hydroxyindolin-2-one monooxygenase (EC 1.14.14.109)

Orthologs:
- 3-hydroxyindolin-2-one monooxygenase (BX4, CYP71C1, K13225)

Cross-references:
- RHEA: 31930
